Polysialic acid acetylated at O-9 (cpd13333) in ModelSEED biochemistry

formula C12H15NO9R3, charge -1, mass 309.0

KEGG C08721

Formed in:
- Acetyl-CoA + alpha-2,8-Linked polymer of sialic acid <=> CoA + Polysialic acid acetylated at O-9 (rxn07216, EC 2.3.1.136)
- Acetyl-CoA + Poly(sialoside) <=> CoA + Polysialic acid acetylated at O-9 (rxn39798)